# RGF5
Organism: Arabidopsis thaliana

Receptors in cell-cell communication lists:
1. AT3G24240: listed by PlantPhoneDB; from literature
2. AT4G26540: listed by PlantPhoneDB; from STRING; from literature
3. AT5G48940: listed by PlantPhoneDB; from literature